dTDP-D-beta-fucofuranose (cpd32430) in ModelSEED biochemistry

formula C16H24N2O15P2, charge -2, mass 546.317; SMILES Cc1cn([C@H]2C[C@H](O)[C@@H](COP(=O)([O-])OP(=O)([O-])O[C@@H]3O[C@@H](C(C)O)[C@H](O)[C@H]3O)O2)c(=O)[nH]c1=O; InChIKey NPFKVELMLMVECN-XDLUZWQFSA-L

Synonyms: dTDP-D-Fucf; dTDP-D-fucofuranose; dTDP-beta-D-fuco-(1->4)-furanose; dTDP-beta-D-fucofuranose

MetaCyc CPD-15407

Formed in:
- dTDP-D-fucose <=> dTDP-D-beta-fucofuranose (rxn44834, EC 5.4.99.59)
Consumed in:
- H2O + dTDP-D-beta-fucofuranose + [beta-D-Fucf-(1->3)-beta-6DManHep-(1->3)]n-alpha-D-GlcNAc-PP-undecaprenol <=> 2 H+ + dTDP + alpha-D-Fucf-(1->3)-[beta-D-Fucf-(1->3)-beta-6DManHep-(1->3)]n-alpha-D-GlcNAc-PP-undecaprenol (rxn58671)
- dTDP-D-beta-fucofuranose + beta-6DManHep-(1->3)-alpha-D-GlcNAc-PP-undecaprenol <=> H+ + dTDP + beta-D-Fucf-(1->3)-beta-6DManHep-(1->3)-alpha-D-GlcNAc-PP-undecaprenol (rxn59012)
- dTDP-D-beta-fucofuranose + beta-6DManHep-(1->3)-beta-D-Fucf-(1->3)-beta-6DManHep-(1->3)-alpha-D-GlcNAc-PP-undecaprenol <=> H+ + dTDP + beta-D-Fucf-(1->3)-beta-6DManHep-(1->3)-beta-D-Fucf-(1->3)-beta-6DManHep-(1->3)-alpha-D-GlcNAc-PP-undecaprenol (rxn60719)